A: Scheme of the ventricular tachycardia (VT) circuit and pacing site
A case of scar-related ventricular tachycardia demonstrating termination with nonglobal capture at the site of concealed entrainment with dual slow conduction pathways. Hiroshi Shimada, et al. HeartRhythm Case Rep. 2018 Oct;4(10):459-463. PMC6197363, F3

A: Scheme of the ventricular tachycardia (VT) circuit and pacing site. B: Concealed entrainment was obtained by pacing with a pacing cycle length (PCL) of 325 ms. Propagation conducted through slow pathway 1 (SP1). C: The wavefront propagated through slow pathway 2 (SP2) by pacing with a PCL of 320 ms during VT. The SP1 refractory period might be shorter than that of SP2, although the conduction time in SP2 was longer than that in SP1. The exit site distal to both SP1 and SP2 was considered the same site. D: Termination with nonglobal capture with conduction block of SP2 repeatedly occurred by continuous pacing with a PCL of 320 ms. S-QRS = stimulus to the QRS complex.
